# ADP-sugar pyrophosphatase (NUDT5, UniProt Q9UKK9)

Organism: Homo sapiens
EC: 3.6.1.13; 3.6.1.58
Copies in the complex: 2

## Function
Hydrolyzes with similar activities ADP-ribose ADP-mannose, ADP-glucose, 8-oxo-GDP and 8-oxo-dGDP. Can also hydrolyze other nucleotide sugars with low activity.

## Reactions catalysed
Adenosine diphosphate ribose + Water => Adenosine monophosphate + D-Ribose 5-phosphate